Organism: Schizosaccharomyces japonicus (strain yFS275 / FY16936) (Fission yeast)

Sub-pathway: AMP from IMP
Step 1 of 2: Adenylosuccinate synthetase, gene SJAG_00044, UniProt B6JUV1, EC 6.3.4.4
  IMP + L-aspartate + GTP = N(6)-(1,2-dicarboxyethyl)-AMP + GDP + phosphate + 2 H(+) [RHEA:15753]
  Cofactors: Mg(2+)
  Location: Cytoplasm
  Evidence for the pathway: by sequence model

Pathway: AMP biosynthesis via de novo pathway (purine metabolism) in Schizosaccharomyces japonicus (strain yFS275 / FY16936) (Fission yeast).
